MNXR157658: Galactolipid galactosyltransferase(16:1(9Z)/16:1(9Z))

Reaction: 1,2-Diacyl-sn-glycerol(14:0/16:2(9Z,12Z)) + Digalactosyl-diacylglycerol(n-C16 1) = 1,2-Diacyl-3-O-galactosyl-sn-glycerol(14:0/16:2(9Z,12Z)) + 1,2-Diacyl-3-beta-D-galactosyl-sn-glycerol (n-C16 1)
Not balanced or not checked.

The same reaction in each source database:
- BiGG GGGT_HDE_HDE_9_h (Galactolipid galactosyltransferase(16:1(9Z)/16:1(9Z))): Digalactosyl-diacylglycerol(n-C16 1) + 1,2-Diacyl-sn-glycerol(14:0/16:2(9Z,12Z)) = 1,2-Diacyl-3-beta-D-galactosyl-sn-glycerol (n-C16 1) + 1,2-Diacyl-3-O-galactosyl-sn-glycerol(14:0/16:2(9Z,12Z))
